Organism: Actinobacillus pleuropneumoniae serotype 5b (strain L20)

Sub-pathway: L-asparagine from L-aspartate (ammonia route)
Step 1 of 1: Aspartate--ammonia ligase, gene asnA (APL_1837), UniProt A3N3D3, EC 6.3.1.1
  L-aspartate + NH4(+) + ATP = L-asparagine + AMP + diphosphate + H(+) [RHEA:11372]
  Location: Cytoplasm
  Evidence for the pathway: by sequence model

Pathway: L-asparagine biosynthesis (amino-acid biosynthesis) in Actinobacillus pleuropneumoniae serotype 5b (strain L20).
